Organism: Homo sapiens

Regulation collected from pathway and interaction resources:
- E2F4 (Transcription factor E2F4) regulates transcription of [this gene product] [HTRIdb; PMID 17531812]

Intercellular roles and location: intracellular, secreted

Target: EPCIP
Identifier: Q9NYP8
Protein name: Exosomal polycystin-1-interacting protein